TIMP3 (TIMP metallopeptidase inhibitor 3)
Signalling relations curated in SPIKE. Organism: Homo sapiens.

- Upstream: mir181 inhibits (-) TIMP3 by mrna stability [Suzuki 2009, PMID 19626115] [Wang 2005, PMID 15899872]
- Upstream: NF-Y activates (+) TIMP3 by transcription regulation [Testa 2005, PMID 15647281]
- Upstream: GNRHR inhibits (-) TIMP3 [Lamari 2006, PMID 17201186]
- Interacts with: MMP9 (IP) [PMID 16189514]; MMP2 (IP) [PMID 16189514]